MNXR196250: premithramycin-B,NADPH:oxygen oxidoreductase

Reaction: mithramycin DK (MNXM12270) + CO2 (MNXM13) + NADP(+) (MNXM5) = Premithramycin B (MNXM1372564) + H(+) (MNXM1) + O2 (MNXM735438) + NADPH (MNXM738702)
Mass and charge balanced.
Compounds:
- mithramycin DK (MNXM12270; chebi:81906), C52H74O24, charge 0, SMILES CO[C@H](C(=O)[C@@H](O)C(C)=O)[C@@H]1CC2=CC3=CC(O[C@H]4C[C@@H](O[C@H]5C[C@@H](O)[C@H](O)[C@@H](C)O5)[C@H](O)[C@@H](C)O4)=C(C)C(O)=C3C(O)=C2C(=O)[C@H]1O[C@H]1C[C@@H](O[C@H]2C[C@@H](O[C@H]3C[C@](C)(O)[C@H](O)[C@@H](C)O3)[C@@H](O)[C@@H](C)O2)[C@H](O)[C@@H](C)O1
- CO2 (MNXM13; chebi:16526), CO2, charge 0, SMILES O=C=O
- NADP(+) (MNXM5; chebi:58349), C21H25N7O17P3, charge -3, SMILES NC(=O)C1=CC=C[N+]([C@@H]2O[C@H](COP(=O)([O-])OP(=O)([O-])OC[C@H]3O[C@@H](N4C=NC5=C4N=CN=C5N)[C@H](OP(=O)([O-])[O-])[C@@H]3O)[C@@H](O)[C@H]2O)=C1
- Premithramycin B (MNXM1372564; chebi:32050), C53H72O24, charge 0, SMILES CO[C@@H]1C(O)=C(C(C)=O)C(=O)[C@@]2(O[C@H]3C[C@@H](O[C@H]4C[C@@H](O[C@H]5C[C@](C)(O)[C@H](O)[C@@H](C)O5)[C@@H](O)[C@@H](C)O4)[C@H](O)[C@@H](C)O3)C(=O)C3=C(O)C4=C(O)C(C)=C(O[C@H]5C[C@@H](O[C@H]6C[C@@H](O)[C@H](O)[C@@H](C)O6)[C@H](O)[C@@H](C)O5)C=C4C=C3C[C@@H]12
- H(+) (MNXM1; mnx:PROTON), H, charge 1, SMILES [H+]
- O2 (MNXM735438; chebi:15379), O2, charge 0, SMILES O=O
- NADPH (MNXM738702; chebi:57783), C21H26N7O17P3, charge -4, SMILES NC(=O)C1=CN([C@@H]2O[C@H](COP(=O)([O-])OP(=O)([O-])OC[C@H]3O[C@@H](N4C=NC5=C4N=CN=C5N)[C@H](OP(=O)([O-])[O-])[C@@H]3O)[C@@H](O)[C@H]2O)C=CC1
EC numbers: 1.14.13.-

The same reaction in each source database:
- KEGG R09353 (premithramycin-B,NADPH:oxygen oxidoreductase): Premithramycin B + NADPH + H+ + Oxygen <=> Mithramycin DK + NADP+ + CO2
